Category: Plasma membrane
Organism: Homo sapiens
Source: HPA subcellular, additional location

Members (255):
- ADD2, ADK, ADSS2, AFAP1L2, AGRN, AHNAK2, AKR1B10, AKR1B15, AMPH, ANKFN1, ANKRD42, ANKS1B, ARF1, ARHGAP22, ARHGEF17, ARHGEF18, ARHGEF28, ARID4A, ARMCX5, ASAP2, ASH2L, ATIC, ATOX1, ATP6V1H, ATXN3, ATXN7L3, BCL2L12, BCORL1, BSDC1, CALN1, CAP2, CAPS, CASP4, CASP7, CAST, CCDC93, CCKBR, CCNT2, CD164L2, CD37, CD40, CDAN1, CDC42EP4, CDK16, CHRNA5, CIAO3, CLUL1, CNNM4, COL6A2, CPNE9
- CPPED1, CRCP, CYP2C18, CYP2C8, CYP2C9, DAAM1, DAW1, DIO2, DXO, EIF4B, EIF5AL1, EIF5B, ENOX2, ERAP1, ERCC4, EVA1A, FABP2, FABP5, FAM186A, FBN1, FBRSL1, FBXO41, FHL1, FLACC1, FMN2, FRMD3, FTCD, FXYD3, GBP4, GCA, GCLM, GDI1, GFOD1, GMIP, GPBP1, GPI, GPR157, GRAP2, GRK3, GRK5, GTSE1, HEG1, HERC2, HIF3A, HMGCS1, HS6ST2, IGFL2, INPP5A, ITPKA, KARS1
- KCNJ13, KCNJ3, KIF26B, KLHL7, KNSTRN, KNTC1, KRT75, LAPTM4A, LDB2, LGALS3, LONRF3, LPIN1, LPP, LRRC15, LUZP2, LYPD1, MCTS1, MCTS2, MMP10, MORN3, MPI, MS4A14, MTCP1, MUC20, MYLK, MYO3A, NCKAP1L, NCKIPSD, NDRG4, NINJ2, NKX2-8, NLRX1, NMT1, NOXRED1, NPL, NTNG2, NUP35, NUS1, OAS3, OGT, OLIG2, OSBPL7, OTULIN, PACSIN3, PALM3, PARD6B, PCDH17, PCDHB1, PDAP1, PDHX
- PDZD8, PHACTR2, PHOSPHO1, PI4KA, PIGX, PIK3AP1, PIRT, PKP4, PLA2G4D, PLXNA3, POLE, PPM1A, PPM1F, PRAME, PRELP, PRKCH, PSMC6, PSMD9, PTPRH, PYGO2, RAB3GAP2, RAD52, RASD1, RASGRP1, RASGRP4, RET, RFPL1, RFPL2, RFPL3, RGP1, RIC8A, RIC8B, RIOK2, RIPK4, RPL36A, RPL36AL, RSBN1L, S100A16, SAMHD1, SDC4, SEMA3C, SERPINB3, SERPINB4, SIGLEC14, SIN3B, SLC39A10, SLC7A6, SLC9A5, SLC9A6, SLK
- SOCS3, SORBS3, SORT1, SOX11, SPATA12, SRPK1, STK17A, SUCLG2, SUPT6H, SYPL2, SYTL2, TACC2, TDG, TDP1, TGM2, THY1, TICAM1, TJP3, TMEM132C, TMEM258, TOPBP1, TPRG1L, TRIM16, TRIM36, TRIM4, TRIM44, TRMT10B, TSHZ3, TTLL12, TYW3, UBE2K, UBE2QL1, UBQLN2, UBR2, UCN, UCP3, UPF3A, UQCC6, USP2, UTP20, WDR6, WDR90, WIPF1, XAGE2, XAGE3, XIAP, XPC, YTHDC1, ZEB2, ZNF229
- ZNF277, ZNF407, ZNF571, ZNF655, ZNF717